GelC, Macrolactam synthetase (MITE MITE0000229; uniprot UPI000F08A2CC)

Auxiliary enzymes: GelB1 (Stand-alone ribosomal recognition element); GelB2 ( Lassopeptide cysteine protease)
Enzyme identifier was found by manual search for precursor peptide in genome of Brevibacillus gelatini strain DSM 100115

Reaction 1: macrolactam formation. Lasso macrocyclisation of gelatinamin intermediate after leader peptide cleavage.
  CC(C)[C@H](NC(=O)CNC(=O)[C@H](CCCNC(=N)N)NC(=O)CNC(=O)[C@H](Cc1c[nH]cn1)NC(=O)[C@H](CCCCN)NC(=O)CNC(=O)[C@H](CC(=O)O)NC(=O)CNC(=O)[C@@H]1CCCN1C(=O)[C@H](CCCCN)NC(=O)[C@H](CO)NC(=O)[C@H](CCCCN)NC(=O)[C@H](CCCCN)NC(=O)[C@H](C)N)C(=O)N[C@@H](CCCCN)C(=O)N[C@@H](CCCCN)C(=O)NCC(=O)O => CC(C)[C@H](NC(=O)CNC(=O)[C@H](CCCNC(=N)N)NC(=O)CNC(=O)[C@H](Cc1c[nH]cn1)NC(=O)[C@H](CCCCN)NC(=O)CNC(=O)[C@@H]1CC(=O)N[C@@H](C)C(=O)N[C@@H](CCCCN)C(=O)N[C@@H](CCCCN)C(=O)N[C@@H](CO)C(=O)N[C@@H](CCCCN)C(=O)N2CCC[C@H]2C(=O)NCC(=O)N1)C(=O)N[C@@H](CCCCN)C(=O)N[C@@H](CCCCN)C(=O)NCC(=O)O (Folds precursor peptide into immature Gelatinamin B) [intermediate]
  reaction SMARTS: [#6:1]-[#6:2](/[#6@@:4](-[#6:105](-[#7:107]\[#6@:108](-[#6:114](-[#7:116]/[#6@:117](-[#6:123](-[#7:125]-[#6:126]-[#6:127](-[#8:129])=[#8:128])=[#8:124])-[#6:118]-[#6:119]-[#6:120]-[#6:121]-[#7:122])=[#8:115])-[#6:109]-[#6:110]-[#6:111]-[#6:112]-[#7:113])=[#8:106])-[#7:5]-[#6:6](-[#6:8]-[#7:9]-[#6:10](/[#6@@:12](-[#7:20]-[#6:21](-[#6:23]-[#7:24]-[#6:25](\[#6@@:27](-[#7:34]-[#6:35](\[#6@@:37](-[#7:43]-[#6:44](-[#6:46]-[#7:47]-[#6:48](\[#6@@:50](-[#7:55]-[#6:56](-[#6:58]-[#7:59]-[#6:60](/[#6@:62]1-[#7:66](-[#6:67](\[#6@@:69](-[#7:75]-[#6:76](/[#6@@:78](-[#7:81]-[#6:82](\[#6@@:84](-[#7:90]-[#6:91](/[#6@@:93](-[#7:99]-[#6:100](-[#6@@:102](\[#7:104])-[#6:103])=[#8:101])-[#6:94]-[#6:95]-[#6:96]-[#6:97]-[#7:98])=[#8:92])-[#6:85]-[#6:86]-[#6:87]-[#6:88]-[#7:89])=[#8:83])-[#6:79]-[#8:80])=[#8:77])-[#6:70]-[#6:71]-[#6:72]-[#6:73]-[#7:74])=[#8:68])-[#6:65]-[#6:64]-[#6:63]-1)=[#8:61])=[#8:57])-[#6:51]-[#6:52](-[#8:54])=[#8:53])=[#8:49])=[#8:45])-[#6:38]-[#6:39]-[#6:40]-[#6:41]-[#7:42])=[#8:36])-[#6:28]-[#6:29]1:[#7:33]:[#6:32]:[#7:31]:[#6:30]:1)=[#8:26])=[#8:22])-[#6:13]-[#6:14]-[#6:15]-[#7:16]-[#6:17](-[#7:19])=[#7:18])=[#8:11])=[#8:7])-[#6:3]>>[#6:3]-[#6:2](/[#6@@:4](-[#6:105](-[#7:107]\[#6@:108](-[#6:114](-[#7:116]/[#6@:117](-[#6:123](-[#7:125]-[#6:126]-[#6:127](-[#8:129])=[#8:128])=[#8:124])-[#6:118]-[#6:119]-[#6:120]-[#6:121]-[#7:122])=[#8:115])-[#6:109]-[#6:110]-[#6:111]-[#6:112]-[#7:113])=[#8:106])-[#7:5]-[#6:6](-[#6:8]-[#7:9]-[#6:10](/[#6@@:12](-[#7:20]-[#6:21](-[#6:23]-[#7:24]-[#6:25](\[#6@@:27](-[#7:34]-[#6:35](\[#6@@:37](-[#7:43]-[#6:44](-[#6:46]-[#7:47]-[#6:48](\[#6@:50]1-[#7:55]-[#6:56](-[#6:58]-[#7:59]-[#6:60](/[#6@:62]2-[#7:66](-[#6:67](\[#6@@:69](-[#7:75]-[#6:76](/[#6@@:78](-[#7:81]-[#6:82](\[#6@@:84](-[#7:90]-[#6:91](/[#6@@:93](-[#7:99]-[#6:100](-[#6@@:102](\[#7:104]-[#6:52](=[#8:53])-[#6:51]-1)-[#6:103])=[#8:101])-[#6:94]-[#6:95]-[#6:96]-[#6:97]-[#7:98])=[#8:92])-[#6:85]-[#6:86]-[#6:87]-[#6:88]-[#7:89])=[#8:83])-[#6:79]-[#8:80])=[#8:77])-[#6:70]-[#6:71]-[#6:72]-[#6:73]-[#7:74])=[#8:68])-[#6:65]-[#6:64]-[#6:63]-2)=[#8:61])=[#8:57])=[#8:49])=[#8:45])-[#6:38]-[#6:39]-[#6:40]-[#6:41]-[#7:42])=[#8:36])-[#6:28]-[#6:29]1:[#7:33]:[#6:32]:[#7:31]:[#6:30]:1)=[#8:26])=[#8:22])-[#6:13]-[#6:14]-[#6:15]-[#7:16]-[#6:17](-[#7:19])=[#7:18])=[#8:11])=[#8:7])-[#6:1]
  evidence: Heterologous expression, Knock-out studies; doi:10.64898/2025.12.02.691826

References: doi:10.64898/2025.12.02.691826, doi:10.1002/anie.202425134